Pathway figure: PINK1-Dependent Mitophagy Reduced Endothelial Hyperpermeability and Cell Migration Capacity Under Simulated Microgravity
Paper: PINK1-Dependent Mitophagy Reduced Endothelial Hyperpermeability and Cell Migration Capacity Under Simulated Microgravity. Chengfei Li, et al. Front Cell Dev Biol. 2022;10:896014. PMC9300855, F10

Caption: Schematic diagram depicting the signaling pathway of mitophagy induced by clinostat-simulated microgravity and the role of mitophagy in endothelial functional changes. Proteotoxic stress activated by microgravity leads to ER stress and subsequently Ca2+ transfer from the ER to mitochondria through IP3R, resulting in mitochondria Ca2+ overload, increased fission, mitochondrial membrane potential collapse, and mitophagy. Mitophagy inhibits permeability and cell migration by ameliorating ROS production which induces NLRP3 inflammasome activation.
